Comp2FlowMMExchangeReaction_0 (Physiome JSim model)

MODEL NUMBER: 0249 MODEL NAME: Comp2FlowMMExchangeReaction SHORT DESCRIPTION: Two compartment model with flow, Michaelis-Menten type exchanger, and a reversible reaction in non-flowing compartment converting C to B. DIAGRAM: +-----------------+ Fp*Ain ---> ---> Fp*Aout, Aout=Ap | ---> Fp*Bout, Bout=Bp | | | Cp Bp | | ^ ^ Vp | +---|--------|----+ | PSc |PSb +---|--------|----+ | v v | | Cpc<----->Bpc | | Ga2b-> | | <-Gb2a | | Vpc | +-----------------+
PSmaxC PsmaxB where PSc = ------------------ and PSb = ------------------ . (KmC + Cpc + Cp) (Kmb + Bpc + Bp) DETAILED DESCRIPTION:
This is a two compartmental (plasma and parenchymal cell (pc) exchange model with flow in the plasma compartment. The compartments are instantaneously well mixed. Substances C and B reversibly convert to each other by a first order process in the parenchymal cell compartment.
This model has a Michaelis-Menten (MM) type of transporter of the cell membrane between the capillary plasma and the parenchymal cell, expressed in terms of Km and PSmax, for which the denominators include terms for the solute on both sides of the meembrane, as if the binding site is accessible simultaneously from either side. In this sense the transporter is acting more like a channel that a ferry boat.
KEY WORDS: Course, compartment, compartmental, tutorial, exchange, multiple compartments, flux, steady state, reaction, conversion, flow, plasma, parenchymal cell, Michaelis-Menten, transporter
REFERENCES: Wilfred D Stein. Transport and Diffusion across Cell Membranes, 2nd Ed. Academic Press 1986
REVISION HISTORY: Revised 14.08.10 (Yr.Mo.Day) by JBB to account for substrate access to transporter binding site for both sides of the membrane simultaneously, by putting both terms in the denominator of the PSmax expression.


Rules and equations
- d(Cpc)/dt = (Gc2b * Cpc * (-1) + Gb2c * Bpc - PSmaxC / Vpc * Cpc / (KmC + Cpc + Cp) + PSmaxC / Vpc * Cp / (KmC + Cpc + Cp)) * 0.0166667
- d(Bp)/dt = (Fp / Vp * Bp * (-1) + PSmaxB / Vp * Bpc / (KmB + Bpc + Bp) - PSmaxB / Vp * Bp / (KmB + Bpc + Bp)) * 0.0166667
- d(Bpc)/dt = (Gc2b * Cpc - Gb2c * Bpc - PSmaxC / Vpc * Bpc / (KmB + Bpc + Bp) + PSmaxB / Vpc * Bp / (KmB + Bpc + Bp)) * 0.0166667
- Qc = (Vp * Cp + Vpc * Cpc) * 1000
- Qb = (Vp * Bp + Vpc * Bpc) * 1000
- Qcb = Qc + Qb
- d(QcbInt)/dt = Fp * (Cin - Cp - Bp) * 16.6667
- d(Cp)/dt = (Fp / Vp * (Cin - Cp) + PSmaxC / Vp * Cpc / (KmC + Cpc + Cp) - PSmaxC / Vp * Cp / (KmC + Cpc + Cp)) * 0.0166667

Parameters
Bp mM; Cpc mM; Cp0 = 0 mM; KmC = 0.02 mM; KmB = 0.04 mM; PSmaxC = 1 mM*ml/(g*min); PSmaxB = 1 mM*ml/(g*min); Gc2b = 10 min^-1; Cp mM; Fp = 1 ml/(g*min); Cin mM; Bpc0 = 0 mM
Bpc mM; Vpc = 0.6 ml/g; Cpc0 = 0 mM; Bp0 = 0 mM; Gb2c = 10 min^-1; QcbInt nmol/g; Vp = 0.06 ml/g

Initial assignments
- Cpc = Cpc0
- Bp = Bp0
- Bpc = Bpc0
- QcbInt = Qc + Qb
- Cp = Cp0